# Hyper-IgE syndrome
KEGG disease H01968
Also called: Job syndrome; Buckley syndrome
Category: Immune system disease

Hyper-IgE syndrome (HIES) is a complex primary immunodeficiency characterized by atopic dermatitis associated with extremely high serum IgE levels and susceptibility to infections with extracellular bacteria. Most cases of HIES are sporadic although can be inherited as autosomal dominant and autosomal recessive traits. One of the involved genes in pathogenesis of HIES is STAT3 that causes autosomal dominant type. In most sporadic and autosomal dominant cases, the HIES is part of a multisystem disorder including abnormalities of the soft tissue, skeletal, and dental systems. In contrast, those with autosomal recessive-HIES have severe molluscum contagiosum and viral infections and may develop severe neurological complications. Recently, It has been reported that mutations in DOCK8, TYK2, and PGM3 cause autosomal recessive HIES.

[Genes]
(HIES1) STAT3 (signal transducer and activator of transcription 3)
(HIES2) DOCK8 (dedicator of cytokinesis 8)
(HIES3) ZNF341 (zinc finger protein 341)
(HIES4A/4B) IL6ST (interleukin 6 cytokine family signal transducer)
(HIES5) IL6R (interleukin 6 receptor)
(HIES6) STAT6 (signal transducer and activator of transcription 6)
(HIES with mycobacteriosis) TYK2 (tyrosine kinase 2)
(HIES and cognitive impairment) PGM3 (phosphoglucomutase 3)

[Pathways]
JAK-STAT signaling pathway (hsa04630)

[Networks]
JAK-STAT signaling (nt06518)

[Parent group]
Other well-defined immunodeficiency syndromes
Primary immunodeficiency disease

[Classification]
Human diseases in ICD-11 classification > 04 Diseases of the immune system > Primary immunodeficiencies > 4A01  Primary immunodeficiencies due to disorders of adaptive immunity
Pathway-based classification of diseases > Signal transduction > nt06518  JAK-STAT signaling

[Cross-references]
ICD-11: 4A01.34
MeSH: D007589
OMIM: 147060 243700 618282 619752 618523 618944 620532 611521 615816

[References]
Minegishi Y. Hyper-IgE syndrome. Curr Opin Immunol 21:487-92 (2009) doi:10.1016/j.coi.2009.07.013
Hashemi H et al. Hyperimmunoglobulin E syndrome: Genetics, immunopathogenesis, clinical findings, and treatment modalities. J Res Med Sci 22:53 (2017) doi:10.4103/jrms.JRMS_1050_16
Grimbacher B et al. Hyper-IgE syndromes. Immunol Rev 203:244-50 (2005) doi:10.1111/j.0105-2896.2005.00228.x
Minegishi Y et al. Dominant-negative mutations in the DNA-binding domain of STAT3 cause hyper-IgE syndrome. Nature 448:1058-62 (2007) PMID:17676033 [HIES1]
Zhang Q et al. Combined immunodeficiency associated with DOCK8 mutations. N Engl J Med 361:2046-55 (2009) PMID:19776401 [HIES2]
Beziat V et al. A recessive form of hyper-IgE syndrome by disruption of ZNF341-dependent STAT3 transcription and activity. Sci Immunol 3:3/24/eaat4956 (2018) PMID:29907691 [HIES3]
Beziat V et al. Dominant-negative mutations in human IL6ST underlie hyper-IgE syndrome. J Exp Med 217:151577 (2020) PMID:32207811 [HIES4A]
Schwerd T et al. A biallelic mutation in IL6ST encoding the GP130 co-receptor causes immunodeficiency and craniosynostosis. J Exp Med 214:2547-2562 (2017) PMID:28747427 [HIES4B]
Spencer S et al. Loss of the interleukin-6 receptor causes immunodeficiency, atopy, and abnormal inflammatory responses. J Exp Med 216:1986-1998 (2019) PMID:31235509 [HIES5]
Sharma M et al. Human germline heterozygous gain-of-function STAT6 variants cause severe allergic disease. J Exp Med 220:213926 (2023) PMID:36884218 [STAT6]
Minegishi Y et al. Human tyrosine kinase 2 deficiency reveals its requisite roles in multiple cytokine signals involved in innate and acquired immunity. Immunity 25:745-55 (2006) PMID:17088085 [TYK2]
Zhang Y et al. Autosomal recessive phosphoglucomutase 3 (PGM3) mutations link glycosylation defects to atopy, immune deficiency, autoimmunity, and neurocognitive impairment. J Allergy Clin Immunol 133:1400-9, 1409.e1-5 (2014) PMID:24589341 [PGM3]
